MNXR137412: ceramide-1 (C24) endoplasmic reticular transport

Reaction: N-tetracosanoylsphinganine [side 1] = N-tetracosanoylsphinganine [side 2]
Mass and charge balanced. Transport between compartments.
Compounds:
- N-tetracosanoylsphinganine (MNXM64020; chebi:52961), C42H85NO3, charge 0, SMILES CCCCCCCCCCCCCCCCCCCCCCCC(=O)N[C@@H](CO)[C@H](O)CCCCCCCCCCCCCCC

The same reaction in each source database:
- ModelSEED rxn13235 (ceramide-1 (C24) endoplasmic reticular transport; CER1_24ter; ceramide-1 (C24) transport): Ceramide-1 Sphinganine:n-C24:0) [inside] = Ceramide-1 Sphinganine:n-C24:0) [outside]
